Organism: Bos taurus

Pathways
De Novo Triacylglycerol Biosynthesis TG(20:2(11Z,14Z)/22:0/22:0) (SMP0076546); De Novo Triacylglycerol Biosynthesis TG(20:2(11Z,14Z)/22:0/22:1(13Z)) (SMP0076547); De Novo Triacylglycerol Biosynthesis TG(20:2(11Z,14Z)/22:0/22:2(13Z,16Z)) (SMP0076548); De Novo Triacylglycerol Biosynthesis TG(20:2(11Z,14Z)/22:0/22:4(7Z,10Z,13Z,16Z)) (SMP0076549); De Novo Triacylglycerol Biosynthesis TG(20:2(11Z,14Z)/22:0/22:5(4Z,7Z,10Z,13Z,16Z)) (SMP0076550); De Novo Triacylglycerol Biosynthesis TG(20:2(11Z,14Z)/22:0/22:5(7Z,10Z,13Z,16Z,19Z)) (SMP0076551); De Novo Triacylglycerol Biosynthesis TG(20:2(11Z,14Z)/22:0/22:6(4Z,7Z,10Z,13Z,16Z,19Z)) (SMP0076552); De Novo Triacylglycerol Biosynthesis TG(20:2(11Z,14Z)/22:0/24:0) (SMP0076553); De Novo Triacylglycerol Biosynthesis TG(20:2(11Z,14Z)/22:0/24:1(15Z)) (SMP0076554); De Novo Triacylglycerol Biosynthesis TG(20:2(11Z,14Z)/22:1(13Z)/22:1(13Z)) (SMP0076555); De Novo Triacylglycerol Biosynthesis TG(20:2(11Z,14Z)/22:1(13Z)/22:2(13Z,16Z)) (SMP0076556); De Novo Triacylglycerol Biosynthesis TG(20:2(11Z,14Z)/22:1(13Z)/22:4(7Z,10Z,13Z,16Z)) (SMP0076557); De Novo Triacylglycerol Biosynthesis TG(20:2(11Z,14Z)/22:1(13Z)/22:5(4Z,7Z,10Z,13Z,16Z)) (SMP0076558); De Novo Triacylglycerol Biosynthesis TG(20:2(11Z,14Z)/22:1(13Z)/22:5(7Z,10Z,13Z,16Z,19Z)) (SMP0076559); De Novo Triacylglycerol Biosynthesis TG(20:2(11Z,14Z)/22:1(13Z)/22:6(4Z,7Z,10Z,13Z,16Z,19Z)) (SMP0076560); De Novo Triacylglycerol Biosynthesis TG(20:2(11Z,14Z)/22:1(13Z)/24:0) (SMP0076561); De Novo Triacylglycerol Biosynthesis TG(20:2(11Z,14Z)/22:1(13Z)/24:1(15Z)) (SMP0076562); De Novo Triacylglycerol Biosynthesis TG(20:2(11Z,14Z)/22:2(13Z,16Z)/22:2(13Z,16Z)) (SMP0076563); De Novo Triacylglycerol Biosynthesis TG(20:2(11Z,14Z)/22:2(13Z,16Z)/22:4(7Z,10Z,13Z,16Z)) (SMP0076564); De Novo Triacylglycerol Biosynthesis TG(20:2(11Z,14Z)/22:2(13Z,16Z)/22:5(4Z,7Z,10Z,13Z,16Z)) (SMP0076565); De Novo Triacylglycerol Biosynthesis TG(20:2(11Z,14Z)/22:2(13Z,16Z)/22:5(7Z,10Z,13Z,16Z,19Z)) (SMP0076566); De Novo Triacylglycerol Biosynthesis TG(20:2(11Z,14Z)/22:2(13Z,16Z)/22:6(4Z,7Z,10Z,13Z,16Z,19Z)) (SMP0076567); De Novo Triacylglycerol Biosynthesis TG(20:2(11Z,14Z)/22:2(13Z,16Z)/24:0) (SMP0076568); De Novo Triacylglycerol Biosynthesis TG(20:2(11Z,14Z)/22:2(13Z,16Z)/24:1(15Z)) (SMP0076569); De Novo Triacylglycerol Biosynthesis TG(20:2(11Z,14Z)/22:4(7Z,10Z,13Z,16Z)/22:4(7Z,10Z,13Z,16Z)) (SMP0076570); De Novo Triacylglycerol Biosynthesis TG(20:2(11Z,14Z)/22:4(7Z,10Z,13Z,16Z)/22:5(4Z,7Z,10Z,13Z,16Z)) (SMP0076571); De Novo Triacylglycerol Biosynthesis TG(20:2(11Z,14Z)/22:4(7Z,10Z,13Z,16Z)/22:5(7Z,10Z,13Z,16Z,19Z)) (SMP0076572); De Novo Triacylglycerol Biosynthesis TG(20:2(11Z,14Z)/22:4(7Z,10Z,13Z,16Z)/22:6(4Z,7Z,10Z,13Z,16Z,19Z)) (SMP0076573); De Novo Triacylglycerol Biosynthesis TG(20:2(11Z,14Z)/22:4(7Z,10Z,13Z,16Z)/24:0) (SMP0076574); De Novo Triacylglycerol Biosynthesis TG(20:2(11Z,14Z)/22:4(7Z,10Z,13Z,16Z)/24:1(15Z)) (SMP0076575); De Novo Triacylglycerol Biosynthesis TG(20:2(11Z,14Z)/22:5(4Z,7Z,10Z,13Z,16Z)/22:5(4Z,7Z,10Z,13Z,16Z)) (SMP0076576); De Novo Triacylglycerol Biosynthesis TG(20:2(11Z,14Z)/22:5(4Z,7Z,10Z,13Z,16Z)/22:5(7Z,10Z,13Z,16Z,19Z)) (SMP0076577); De Novo Triacylglycerol Biosynthesis TG(20:2(11Z,14Z)/22:5(4Z,7Z,10Z,13Z,16Z)/22:6(4Z,7Z,10Z,13Z,16Z,19Z)) (SMP0076578); De Novo Triacylglycerol Biosynthesis TG(20:2(11Z,14Z)/22:5(4Z,7Z,10Z,13Z,16Z)/24:0) (SMP0076579); De Novo Triacylglycerol Biosynthesis TG(20:2(11Z,14Z)/22:5(4Z,7Z,10Z,13Z,16Z)/24:1(15Z)) (SMP0076580); De Novo Triacylglycerol Biosynthesis TG(20:2(11Z,14Z)/22:5(7Z,10Z,13Z,16Z,19Z)/22:5(7Z,10Z,13Z,16Z,19Z)) (SMP0076581); De Novo Triacylglycerol Biosynthesis TG(20:2(11Z,14Z)/22:5(7Z,10Z,13Z,16Z,19Z)/22:6(4Z,7Z,10Z,13Z,16Z,19Z)) (SMP0076582); De Novo Triacylglycerol Biosynthesis TG(20:2(11Z,14Z)/22:5(7Z,10Z,13Z,16Z,19Z)/24:0) (SMP0076583); De Novo Triacylglycerol Biosynthesis TG(20:2(11Z,14Z)/22:5(7Z,10Z,13Z,16Z,19Z)/24:1(15Z)) (SMP0076584); De Novo Triacylglycerol Biosynthesis TG(20:2(11Z,14Z)/22:6(4Z,7Z,10Z,13Z,16Z,19Z)/22:6(4Z,7Z,10Z,13Z,16Z,19Z)) (SMP0076585); De Novo Triacylglycerol Biosynthesis TG(20:2(11Z,14Z)/22:6(4Z,7Z,10Z,13Z,16Z,19Z)/24:0) (SMP0076586); De Novo Triacylglycerol Biosynthesis TG(20:2(11Z,14Z)/22:6(4Z,7Z,10Z,13Z,16Z,19Z)/24:1(15Z)) (SMP0076587); De Novo Triacylglycerol Biosynthesis TG(20:2(11Z,14Z)/24:0/24:0) (SMP0076588); De Novo Triacylglycerol Biosynthesis TG(20:2(11Z,14Z)/24:0/24:1(15Z)) (SMP0076589); De Novo Triacylglycerol Biosynthesis TG(20:2(11Z,14Z)/24:1(15Z)/24:1(15Z)) (SMP0076590); De Novo Triacylglycerol Biosynthesis TG(20:3(5Z,8Z,11Z)/20:3(5Z,8Z,11Z)/20:3(5Z,8Z,11Z)) (SMP0076591); De Novo Triacylglycerol Biosynthesis TG(20:3(5Z,8Z,11Z)/20:3(5Z,8Z,11Z)/20:3(8Z,11Z,14Z)) (SMP0076592); De Novo Triacylglycerol Biosynthesis TG(20:3(5Z,8Z,11Z)/20:3(5Z,8Z,11Z)/20:4(5Z,8Z,11Z,14Z)) (SMP0076593); De Novo Triacylglycerol Biosynthesis TG(20:3(5Z,8Z,11Z)/20:3(5Z,8Z,11Z)/20:4(8Z,11Z,14Z,17Z)) (SMP0076594); De Novo Triacylglycerol Biosynthesis TG(20:3(5Z,8Z,11Z)/20:3(5Z,8Z,11Z)/20:5(5Z,8Z,11Z,14Z,17Z)) (SMP0076595); De Novo Triacylglycerol Biosynthesis TG(20:3(5Z,8Z,11Z)/20:3(5Z,8Z,11Z)/22:0) (SMP0076596); De Novo Triacylglycerol Biosynthesis TG(20:3(5Z,8Z,11Z)/20:3(5Z,8Z,11Z)/22:1(13Z)) (SMP0076597); De Novo Triacylglycerol Biosynthesis TG(20:3(5Z,8Z,11Z)/20:3(5Z,8Z,11Z)/22:2(13Z,16Z)) (SMP0076598); De Novo Triacylglycerol Biosynthesis TG(20:3(5Z,8Z,11Z)/20:3(5Z,8Z,11Z)/22:4(7Z,10Z,13Z,16Z)) (SMP0076599); De Novo Triacylglycerol Biosynthesis TG(20:3(5Z,8Z,11Z)/20:3(5Z,8Z,11Z)/22:5(4Z,7Z,10Z,13Z,16Z)) (SMP0076600); De Novo Triacylglycerol Biosynthesis TG(20:3(5Z,8Z,11Z)/20:3(5Z,8Z,11Z)/22:5(7Z,10Z,13Z,16Z,19Z)) (SMP0076601); De Novo Triacylglycerol Biosynthesis TG(20:3(5Z,8Z,11Z)/20:3(5Z,8Z,11Z)/22:6(4Z,7Z,10Z,13Z,16Z,19Z)) (SMP0076602); De Novo Triacylglycerol Biosynthesis TG(20:3(5Z,8Z,11Z)/20:3(5Z,8Z,11Z)/24:0) (SMP0076603); De Novo Triacylglycerol Biosynthesis TG(20:3(5Z,8Z,11Z)/20:3(5Z,8Z,11Z)/24:1(15Z)) (SMP0076604); De Novo Triacylglycerol Biosynthesis TG(20:3(5Z,8Z,11Z)/20:3(8Z,11Z,14Z)/20:3(8Z,11Z,14Z)) (SMP0076605); De Novo Triacylglycerol Biosynthesis TG(20:3(5Z,8Z,11Z)/20:3(8Z,11Z,14Z)/20:4(5Z,8Z,11Z,14Z)) (SMP0076606); De Novo Triacylglycerol Biosynthesis TG(20:3(5Z,8Z,11Z)/20:3(8Z,11Z,14Z)/20:4(8Z,11Z,14Z,17Z)) (SMP0076607); De Novo Triacylglycerol Biosynthesis TG(20:3(5Z,8Z,11Z)/20:3(8Z,11Z,14Z)/20:5(5Z,8Z,11Z,14Z,17Z)) (SMP0076608); De Novo Triacylglycerol Biosynthesis TG(20:3(5Z,8Z,11Z)/20:3(8Z,11Z,14Z)/22:0) (SMP0076609); De Novo Triacylglycerol Biosynthesis TG(20:3(5Z,8Z,11Z)/20:3(8Z,11Z,14Z)/22:1(13Z)) (SMP0076610); De Novo Triacylglycerol Biosynthesis TG(20:3(5Z,8Z,11Z)/20:3(8Z,11Z,14Z)/22:2(13Z,16Z)) (SMP0076611); De Novo Triacylglycerol Biosynthesis TG(20:3(5Z,8Z,11Z)/20:3(8Z,11Z,14Z)/22:4(7Z,10Z,13Z,16Z)) (SMP0076612); De Novo Triacylglycerol Biosynthesis TG(20:3(5Z,8Z,11Z)/20:3(8Z,11Z,14Z)/22:5(4Z,7Z,10Z,13Z,16Z)) (SMP0076613); De Novo Triacylglycerol Biosynthesis TG(20:3(5Z,8Z,11Z)/20:3(8Z,11Z,14Z)/22:5(7Z,10Z,13Z,16Z,19Z)) (SMP0076614); De Novo Triacylglycerol Biosynthesis TG(20:3(5Z,8Z,11Z)/20:3(8Z,11Z,14Z)/22:6(4Z,7Z,10Z,13Z,16Z,19Z)) (SMP0076615); De Novo Triacylglycerol Biosynthesis TG(20:3(5Z,8Z,11Z)/20:3(8Z,11Z,14Z)/24:0) (SMP0076616); De Novo Triacylglycerol Biosynthesis TG(20:3(5Z,8Z,11Z)/20:3(8Z,11Z,14Z)/24:1(15Z)) (SMP0076617); De Novo Triacylglycerol Biosynthesis TG(20:3(5Z,8Z,11Z)/20:4(5Z,8Z,11Z,14Z)/20:4(5Z,8Z,11Z,14Z)) (SMP0076618); De Novo Triacylglycerol Biosynthesis TG(20:3(5Z,8Z,11Z)/20:4(5Z,8Z,11Z,14Z)/20:4(8Z,11Z,14Z,17Z)) (SMP0076619); De Novo Triacylglycerol Biosynthesis TG(20:3(5Z,8Z,11Z)/20:4(5Z,8Z,11Z,14Z)/20:5(5Z,8Z,11Z,14Z,17Z)) (SMP0076620); De Novo Triacylglycerol Biosynthesis TG(20:3(5Z,8Z,11Z)/20:4(5Z,8Z,11Z,14Z)/22:0) (SMP0076621); De Novo Triacylglycerol Biosynthesis TG(20:3(5Z,8Z,11Z)/20:4(5Z,8Z,11Z,14Z)/22:1(13Z)) (SMP0076622); De Novo Triacylglycerol Biosynthesis TG(20:3(5Z,8Z,11Z)/20:4(5Z,8Z,11Z,14Z)/22:2(13Z,16Z)) (SMP0076623); De Novo Triacylglycerol Biosynthesis TG(20:3(5Z,8Z,11Z)/20:4(5Z,8Z,11Z,14Z)/22:4(7Z,10Z,13Z,16Z)) (SMP0076624); De Novo Triacylglycerol Biosynthesis TG(20:3(5Z,8Z,11Z)/20:4(5Z,8Z,11Z,14Z)/22:5(4Z,7Z,10Z,13Z,16Z)) (SMP0076625); De Novo Triacylglycerol Biosynthesis TG(20:3(5Z,8Z,11Z)/20:4(5Z,8Z,11Z,14Z)/22:5(7Z,10Z,13Z,16Z,19Z)) (SMP0076626); De Novo Triacylglycerol Biosynthesis TG(20:3(5Z,8Z,11Z)/20:4(5Z,8Z,11Z,14Z)/22:6(4Z,7Z,10Z,13Z,16Z,19Z)) (SMP0076627); De Novo Triacylglycerol Biosynthesis TG(20:3(5Z,8Z,11Z)/20:4(5Z,8Z,11Z,14Z)/24:0) (SMP0076628); De Novo Triacylglycerol Biosynthesis TG(20:3(5Z,8Z,11Z)/20:4(5Z,8Z,11Z,14Z)/24:1(15Z)) (SMP0076629); De Novo Triacylglycerol Biosynthesis TG(20:3(5Z,8Z,11Z)/20:4(8Z,11Z,14Z,17Z)/20:4(8Z,11Z,14Z,17Z)) (SMP0076630); De Novo Triacylglycerol Biosynthesis TG(20:3(5Z,8Z,11Z)/20:4(8Z,11Z,14Z,17Z)/20:5(5Z,8Z,11Z,14Z,17Z)) (SMP0076631); De Novo Triacylglycerol Biosynthesis TG(20:3(5Z,8Z,11Z)/20:4(8Z,11Z,14Z,17Z)/22:0) (SMP0076632); De Novo Triacylglycerol Biosynthesis TG(20:3(5Z,8Z,11Z)/20:4(8Z,11Z,14Z,17Z)/22:1(13Z)) (SMP0076633); De Novo Triacylglycerol Biosynthesis TG(20:3(5Z,8Z,11Z)/20:4(8Z,11Z,14Z,17Z)/22:2(13Z,16Z)) (SMP0076634); De Novo Triacylglycerol Biosynthesis TG(20:3(5Z,8Z,11Z)/20:4(8Z,11Z,14Z,17Z)/22:4(7Z,10Z,13Z,16Z)) (SMP0076635); De Novo Triacylglycerol Biosynthesis TG(20:3(5Z,8Z,11Z)/20:4(8Z,11Z,14Z,17Z)/22:5(4Z,7Z,10Z,13Z,16Z)) (SMP0076636); De Novo Triacylglycerol Biosynthesis TG(20:3(5Z,8Z,11Z)/20:4(8Z,11Z,14Z,17Z)/22:5(7Z,10Z,13Z,16Z,19Z)) (SMP0076637); De Novo Triacylglycerol Biosynthesis TG(20:3(5Z,8Z,11Z)/20:4(8Z,11Z,14Z,17Z)/22:6(4Z,7Z,10Z,13Z,16Z,19Z)) (SMP0076638); De Novo Triacylglycerol Biosynthesis TG(20:3(5Z,8Z,11Z)/20:4(8Z,11Z,14Z,17Z)/24:0) (SMP0076639); De Novo Triacylglycerol Biosynthesis TG(20:3(5Z,8Z,11Z)/20:4(8Z,11Z,14Z,17Z)/24:1(15Z)) (SMP0076640); De Novo Triacylglycerol Biosynthesis TG(20:3(5Z,8Z,11Z)/20:5(5Z,8Z,11Z,14Z,17Z)/20:5(5Z,8Z,11Z,14Z,17Z)) (SMP0076641); De Novo Triacylglycerol Biosynthesis TG(20:3(5Z,8Z,11Z)/20:5(5Z,8Z,11Z,14Z,17Z)/22:0) (SMP0076642); De Novo Triacylglycerol Biosynthesis TG(20:3(5Z,8Z,11Z)/20:5(5Z,8Z,11Z,14Z,17Z)/22:1(13Z)) (SMP0076643); De Novo Triacylglycerol Biosynthesis TG(20:3(5Z,8Z,11Z)/20:5(5Z,8Z,11Z,14Z,17Z)/22:2(13Z,16Z)) (SMP0076644); De Novo Triacylglycerol Biosynthesis TG(20:3(5Z,8Z,11Z)/20:5(5Z,8Z,11Z,14Z,17Z)/22:4(7Z,10Z,13Z,16Z)) (SMP0076645); De Novo Triacylglycerol Biosynthesis TG(20:3(5Z,8Z,11Z)/20:5(5Z,8Z,11Z,14Z,17Z)/22:5(4Z,7Z,10Z,13Z,16Z)) (SMP0076646); De Novo Triacylglycerol Biosynthesis TG(20:3(5Z,8Z,11Z)/20:5(5Z,8Z,11Z,14Z,17Z)/22:5(7Z,10Z,13Z,16Z,19Z)) (SMP0076647); De Novo Triacylglycerol Biosynthesis TG(20:3(5Z,8Z,11Z)/20:5(5Z,8Z,11Z,14Z,17Z)/22:6(4Z,7Z,10Z,13Z,16Z,19Z)) (SMP0076648); De Novo Triacylglycerol Biosynthesis TG(20:3(5Z,8Z,11Z)/20:5(5Z,8Z,11Z,14Z,17Z)/24:0) (SMP0076649); De Novo Triacylglycerol Biosynthesis TG(20:3(5Z,8Z,11Z)/20:5(5Z,8Z,11Z,14Z,17Z)/24:1(15Z)) (SMP0076650); De Novo Triacylglycerol Biosynthesis TG(20:3(5Z,8Z,11Z)/22:0/22:0) (SMP0076651); De Novo Triacylglycerol Biosynthesis TG(20:3(5Z,8Z,11Z)/22:0/22:1(13Z)) (SMP0076652); De Novo Triacylglycerol Biosynthesis TG(20:3(5Z,8Z,11Z)/22:0/22:2(13Z,16Z)) (SMP0076653); De Novo Triacylglycerol Biosynthesis TG(20:3(5Z,8Z,11Z)/22:0/22:4(7Z,10Z,13Z,16Z)) (SMP0076654); De Novo Triacylglycerol Biosynthesis TG(20:3(5Z,8Z,11Z)/22:0/22:5(4Z,7Z,10Z,13Z,16Z)) (SMP0076655); De Novo Triacylglycerol Biosynthesis TG(20:3(5Z,8Z,11Z)/22:0/22:5(7Z,10Z,13Z,16Z,19Z)) (SMP0076656); De Novo Triacylglycerol Biosynthesis TG(20:3(5Z,8Z,11Z)/22:0/22:6(4Z,7Z,10Z,13Z,16Z,19Z)) (SMP0076657); De Novo Triacylglycerol Biosynthesis TG(20:3(5Z,8Z,11Z)/22:0/24:0) (SMP0076658); De Novo Triacylglycerol Biosynthesis TG(20:3(5Z,8Z,11Z)/22:0/24:1(15Z)) (SMP0076659); De Novo Triacylglycerol Biosynthesis TG(20:3(5Z,8Z,11Z)/22:1(13Z)/22:1(13Z)) (SMP0076660); De Novo Triacylglycerol Biosynthesis TG(20:3(5Z,8Z,11Z)/22:1(13Z)/22:2(13Z,16Z)) (SMP0076661); De Novo Triacylglycerol Biosynthesis TG(20:3(5Z,8Z,11Z)/22:1(13Z)/22:4(7Z,10Z,13Z,16Z)) (SMP0076662); De Novo Triacylglycerol Biosynthesis TG(20:3(5Z,8Z,11Z)/22:1(13Z)/22:5(4Z,7Z,10Z,13Z,16Z)) (SMP0076663); De Novo Triacylglycerol Biosynthesis TG(20:3(5Z,8Z,11Z)/22:1(13Z)/22:5(7Z,10Z,13Z,16Z,19Z)) (SMP0076664); De Novo Triacylglycerol Biosynthesis TG(20:3(5Z,8Z,11Z)/22:1(13Z)/22:6(4Z,7Z,10Z,13Z,16Z,19Z)) (SMP0076665); De Novo Triacylglycerol Biosynthesis TG(20:3(5Z,8Z,11Z)/22:1(13Z)/24:0) (SMP0076666); De Novo Triacylglycerol Biosynthesis TG(20:3(5Z,8Z,11Z)/22:1(13Z)/24:1(15Z)) (SMP0076667); De Novo Triacylglycerol Biosynthesis TG(20:3(5Z,8Z,11Z)/22:2(13Z,16Z)/22:2(13Z,16Z)) (SMP0076668); De Novo Triacylglycerol Biosynthesis TG(20:3(5Z,8Z,11Z)/22:2(13Z,16Z)/22:4(7Z,10Z,13Z,16Z)) (SMP0076669); De Novo Triacylglycerol Biosynthesis TG(20:3(5Z,8Z,11Z)/22:2(13Z,16Z)/22:5(4Z,7Z,10Z,13Z,16Z)) (SMP0076670); De Novo Triacylglycerol Biosynthesis TG(20:3(5Z,8Z,11Z)/22:2(13Z,16Z)/22:5(7Z,10Z,13Z,16Z,19Z)) (SMP0076671); De Novo Triacylglycerol Biosynthesis TG(20:3(5Z,8Z,11Z)/22:2(13Z,16Z)/22:6(4Z,7Z,10Z,13Z,16Z,19Z)) (SMP0076672); De Novo Triacylglycerol Biosynthesis TG(20:3(5Z,8Z,11Z)/22:2(13Z,16Z)/24:0) (SMP0076673); De Novo Triacylglycerol Biosynthesis TG(20:3(5Z,8Z,11Z)/22:2(13Z,16Z)/24:1(15Z)) (SMP0076674); De Novo Triacylglycerol Biosynthesis TG(20:3(5Z,8Z,11Z)/22:4(7Z,10Z,13Z,16Z)/22:4(7Z,10Z,13Z,16Z)) (SMP0076675); De Novo Triacylglycerol Biosynthesis TG(20:3(5Z,8Z,11Z)/22:4(7Z,10Z,13Z,16Z)/22:5(4Z,7Z,10Z,13Z,16Z)) (SMP0076676); De Novo Triacylglycerol Biosynthesis TG(20:3(5Z,8Z,11Z)/22:4(7Z,10Z,13Z,16Z)/22:5(7Z,10Z,13Z,16Z,19Z)) (SMP0076677); De Novo Triacylglycerol Biosynthesis TG(20:3(5Z,8Z,11Z)/22:4(7Z,10Z,13Z,16Z)/22:6(4Z,7Z,10Z,13Z,16Z,19Z)) (SMP0076678); De Novo Triacylglycerol Biosynthesis TG(20:3(5Z,8Z,11Z)/22:4(7Z,10Z,13Z,16Z)/24:0) (SMP0076679); De Novo Triacylglycerol Biosynthesis TG(20:3(5Z,8Z,11Z)/22:4(7Z,10Z,13Z,16Z)/24:1(15Z)) (SMP0076680); De Novo Triacylglycerol Biosynthesis TG(20:3(5Z,8Z,11Z)/22:5(4Z,7Z,10Z,13Z,16Z)/22:5(4Z,7Z,10Z,13Z,16Z)) (SMP0076681); De Novo Triacylglycerol Biosynthesis TG(20:3(5Z,8Z,11Z)/22:5(4Z,7Z,10Z,13Z,16Z)/22:5(7Z,10Z,13Z,16Z,19Z)) (SMP0076682); De Novo Triacylglycerol Biosynthesis TG(20:3(5Z,8Z,11Z)/22:5(4Z,7Z,10Z,13Z,16Z)/22:6(4Z,7Z,10Z,13Z,16Z,19Z)) (SMP0076683); De Novo Triacylglycerol Biosynthesis TG(20:3(5Z,8Z,11Z)/22:5(4Z,7Z,10Z,13Z,16Z)/24:0) (SMP0076684); De Novo Triacylglycerol Biosynthesis TG(20:3(5Z,8Z,11Z)/22:5(4Z,7Z,10Z,13Z,16Z)/24:1(15Z)) (SMP0076685); De Novo Triacylglycerol Biosynthesis TG(20:3(5Z,8Z,11Z)/22:5(7Z,10Z,13Z,16Z,19Z)/22:5(7Z,10Z,13Z,16Z,19Z)) (SMP0076686); De Novo Triacylglycerol Biosynthesis TG(20:3(5Z,8Z,11Z)/22:5(7Z,10Z,13Z,16Z,19Z)/22:6(4Z,7Z,10Z,13Z,16Z,19Z)) (SMP0076687); De Novo Triacylglycerol Biosynthesis TG(20:3(5Z,8Z,11Z)/22:5(7Z,10Z,13Z,16Z,19Z)/24:0) (SMP0076688); De Novo Triacylglycerol Biosynthesis TG(20:3(5Z,8Z,11Z)/22:5(7Z,10Z,13Z,16Z,19Z)/24:1(15Z)) (SMP0076689); De Novo Triacylglycerol Biosynthesis TG(20:3(5Z,8Z,11Z)/22:6(4Z,7Z,10Z,13Z,16Z,19Z)/22:6(4Z,7Z,10Z,13Z,16Z,19Z)) (SMP0076690); De Novo Triacylglycerol Biosynthesis TG(20:3(5Z,8Z,11Z)/22:6(4Z,7Z,10Z,13Z,16Z,19Z)/24:0) (SMP0076691); De Novo Triacylglycerol Biosynthesis TG(20:3(5Z,8Z,11Z)/22:6(4Z,7Z,10Z,13Z,16Z,19Z)/24:1(15Z)) (SMP0076692); De Novo Triacylglycerol Biosynthesis TG(20:3(5Z,8Z,11Z)/24:0/24:0) (SMP0076693); De Novo Triacylglycerol Biosynthesis TG(20:3(5Z,8Z,11Z)/24:0/24:1(15Z)) (SMP0076694); De Novo Triacylglycerol Biosynthesis TG(20:3(5Z,8Z,11Z)/24:1(15Z)/24:1(15Z)) (SMP0076695); De Novo Triacylglycerol Biosynthesis TG(20:3(8Z,11Z,14Z)/20:3(8Z,11Z,14Z)/20:3(8Z,11Z,14Z)) (SMP0076696); De Novo Triacylglycerol Biosynthesis TG(20:3(8Z,11Z,14Z)/20:3(8Z,11Z,14Z)/20:4(5Z,8Z,11Z,14Z)) (SMP0076697); De Novo Triacylglycerol Biosynthesis TG(20:3(8Z,11Z,14Z)/20:3(8Z,11Z,14Z)/20:4(8Z,11Z,14Z,17Z)) (SMP0076698); De Novo Triacylglycerol Biosynthesis TG(20:3(8Z,11Z,14Z)/20:3(8Z,11Z,14Z)/20:5(5Z,8Z,11Z,14Z,17Z)) (SMP0076699); De Novo Triacylglycerol Biosynthesis TG(20:3(8Z,11Z,14Z)/20:3(8Z,11Z,14Z)/22:0) (SMP0076700); De Novo Triacylglycerol Biosynthesis TG(20:3(8Z,11Z,14Z)/20:3(8Z,11Z,14Z)/22:1(13Z)) (SMP0076701); De Novo Triacylglycerol Biosynthesis TG(20:3(8Z,11Z,14Z)/20:3(8Z,11Z,14Z)/22:2(13Z,16Z)) (SMP0076702); De Novo Triacylglycerol Biosynthesis TG(20:3(8Z,11Z,14Z)/20:3(8Z,11Z,14Z)/22:4(7Z,10Z,13Z,16Z)) (SMP0076703); De Novo Triacylglycerol Biosynthesis TG(20:3(8Z,11Z,14Z)/20:3(8Z,11Z,14Z)/22:5(4Z,7Z,10Z,13Z,16Z)) (SMP0076704); De Novo Triacylglycerol Biosynthesis TG(20:3(8Z,11Z,14Z)/20:3(8Z,11Z,14Z)/22:5(7Z,10Z,13Z,16Z,19Z)) (SMP0076705); De Novo Triacylglycerol Biosynthesis TG(20:3(8Z,11Z,14Z)/20:3(8Z,11Z,14Z)/22:6(4Z,7Z,10Z,13Z,16Z,19Z)) (SMP0076706); De Novo Triacylglycerol Biosynthesis TG(20:3(8Z,11Z,14Z)/20:3(8Z,11Z,14Z)/24:0) (SMP0076707); De Novo Triacylglycerol Biosynthesis TG(20:3(8Z,11Z,14Z)/20:3(8Z,11Z,14Z)/24:1(15Z)) (SMP0076708); De Novo Triacylglycerol Biosynthesis TG(20:3(8Z,11Z,14Z)/20:4(5Z,8Z,11Z,14Z)/20:4(5Z,8Z,11Z,14Z)) (SMP0076709); De Novo Triacylglycerol Biosynthesis TG(20:3(8Z,11Z,14Z)/20:4(5Z,8Z,11Z,14Z)/20:4(8Z,11Z,14Z,17Z)) (SMP0076710); De Novo Triacylglycerol Biosynthesis TG(20:3(8Z,11Z,14Z)/20:4(5Z,8Z,11Z,14Z)/20:5(5Z,8Z,11Z,14Z,17Z)) (SMP0076711); De Novo Triacylglycerol Biosynthesis TG(20:3(8Z,11Z,14Z)/20:4(5Z,8Z,11Z,14Z)/22:0) (SMP0076712); De Novo Triacylglycerol Biosynthesis TG(20:3(8Z,11Z,14Z)/20:4(5Z,8Z,11Z,14Z)/22:1(13Z)) (SMP0076713); De Novo Triacylglycerol Biosynthesis TG(20:3(8Z,11Z,14Z)/20:4(5Z,8Z,11Z,14Z)/22:2(13Z,16Z)) (SMP0076714); De Novo Triacylglycerol Biosynthesis TG(20:3(8Z,11Z,14Z)/20:4(5Z,8Z,11Z,14Z)/22:4(7Z,10Z,13Z,16Z)) (SMP0076715); De Novo Triacylglycerol Biosynthesis TG(20:3(8Z,11Z,14Z)/20:4(5Z,8Z,11Z,14Z)/22:5(4Z,7Z,10Z,13Z,16Z)) (SMP0076716); De Novo Triacylglycerol Biosynthesis TG(20:3(8Z,11Z,14Z)/20:4(5Z,8Z,11Z,14Z)/22:5(7Z,10Z,13Z,16Z,19Z)) (SMP0076717); De Novo Triacylglycerol Biosynthesis TG(20:3(8Z,11Z,14Z)/20:4(5Z,8Z,11Z,14Z)/22:6(4Z,7Z,10Z,13Z,16Z,19Z)) (SMP0076718); De Novo Triacylglycerol Biosynthesis TG(20:3(8Z,11Z,14Z)/20:4(5Z,8Z,11Z,14Z)/24:0) (SMP0076719); De Novo Triacylglycerol Biosynthesis TG(20:3(8Z,11Z,14Z)/20:4(5Z,8Z,11Z,14Z)/24:1(15Z)) (SMP0076720); De Novo Triacylglycerol Biosynthesis TG(20:3(8Z,11Z,14Z)/20:4(8Z,11Z,14Z,17Z)/20:4(8Z,11Z,14Z,17Z)) (SMP0076721); De Novo Triacylglycerol Biosynthesis TG(20:3(8Z,11Z,14Z)/20:4(8Z,11Z,14Z,17Z)/20:5(5Z,8Z,11Z,14Z,17Z)) (SMP0076722); De Novo Triacylglycerol Biosynthesis TG(20:3(8Z,11Z,14Z)/20:4(8Z,11Z,14Z,17Z)/22:0) (SMP0076723); De Novo Triacylglycerol Biosynthesis TG(20:3(8Z,11Z,14Z)/20:4(8Z,11Z,14Z,17Z)/22:1(13Z)) (SMP0076724); De Novo Triacylglycerol Biosynthesis TG(20:3(8Z,11Z,14Z)/20:4(8Z,11Z,14Z,17Z)/22:2(13Z,16Z)) (SMP0076725); De Novo Triacylglycerol Biosynthesis TG(20:3(8Z,11Z,14Z)/20:4(8Z,11Z,14Z,17Z)/22:4(7Z,10Z,13Z,16Z)) (SMP0076726); De Novo Triacylglycerol Biosynthesis TG(20:3(8Z,11Z,14Z)/20:4(8Z,11Z,14Z,17Z)/22:5(4Z,7Z,10Z,13Z,16Z)) (SMP0076727); De Novo Triacylglycerol Biosynthesis TG(20:3(8Z,11Z,14Z)/20:4(8Z,11Z,14Z,17Z)/22:5(7Z,10Z,13Z,16Z,19Z)) (SMP0076728); De Novo Triacylglycerol Biosynthesis TG(20:3(8Z,11Z,14Z)/20:4(8Z,11Z,14Z,17Z)/22:6(4Z,7Z,10Z,13Z,16Z,19Z)) (SMP0076729); De Novo Triacylglycerol Biosynthesis TG(20:3(8Z,11Z,14Z)/20:4(8Z,11Z,14Z,17Z)/24:0) (SMP0076730); De Novo Triacylglycerol Biosynthesis TG(20:3(8Z,11Z,14Z)/20:4(8Z,11Z,14Z,17Z)/24:1(15Z)) (SMP0076731); De Novo Triacylglycerol Biosynthesis TG(20:3(8Z,11Z,14Z)/20:5(5Z,8Z,11Z,14Z,17Z)/20:5(5Z,8Z,11Z,14Z,17Z)) (SMP0076732); De Novo Triacylglycerol Biosynthesis TG(20:3(8Z,11Z,14Z)/20:5(5Z,8Z,11Z,14Z,17Z)/22:0) (SMP0076733); De Novo Triacylglycerol Biosynthesis TG(20:3(8Z,11Z,14Z)/20:5(5Z,8Z,11Z,14Z,17Z)/22:1(13Z)) (SMP0076734); De Novo Triacylglycerol Biosynthesis TG(20:3(8Z,11Z,14Z)/20:5(5Z,8Z,11Z,14Z,17Z)/22:2(13Z,16Z)) (SMP0076735); De Novo Triacylglycerol Biosynthesis TG(20:3(8Z,11Z,14Z)/20:5(5Z,8Z,11Z,14Z,17Z)/22:4(7Z,10Z,13Z,16Z)) (SMP0076736); De Novo Triacylglycerol Biosynthesis TG(20:3(8Z,11Z,14Z)/20:5(5Z,8Z,11Z,14Z,17Z)/22:5(4Z,7Z,10Z,13Z,16Z)) (SMP0076737); De Novo Triacylglycerol Biosynthesis TG(20:3(8Z,11Z,14Z)/20:5(5Z,8Z,11Z,14Z,17Z)/22:5(7Z,10Z,13Z,16Z,19Z)) (SMP0076738); De Novo Triacylglycerol Biosynthesis TG(20:3(8Z,11Z,14Z)/20:5(5Z,8Z,11Z,14Z,17Z)/22:6(4Z,7Z,10Z,13Z,16Z,19Z)) (SMP0076739); De Novo Triacylglycerol Biosynthesis TG(20:3(8Z,11Z,14Z)/20:5(5Z,8Z,11Z,14Z,17Z)/24:0) (SMP0076740); De Novo Triacylglycerol Biosynthesis TG(20:3(8Z,11Z,14Z)/20:5(5Z,8Z,11Z,14Z,17Z)/24:1(15Z)) (SMP0076741); De Novo Triacylglycerol Biosynthesis TG(20:3(8Z,11Z,14Z)/22:0/22:0) (SMP0076742); De Novo Triacylglycerol Biosynthesis TG(20:3(8Z,11Z,14Z)/22:0/22:1(13Z)) (SMP0076743); De Novo Triacylglycerol Biosynthesis TG(20:3(8Z,11Z,14Z)/22:0/22:2(13Z,16Z)) (SMP0076744); De Novo Triacylglycerol Biosynthesis TG(20:3(8Z,11Z,14Z)/22:0/22:4(7Z,10Z,13Z,16Z)) (SMP0076745)

Protein: Dihydroxyacetone phosphate acyltransferase (gene GNPAT, UniProt A4IF87, BMDBP00212) (part 36 of 47)